One subsystem of iG2583_1286, a genome-scale metabolic model of Escherichia coli O55:H7 str. CB9615: 2 reactions and 5 genes.

reaction | equation | compartment | EC | gene rule | PMID
D Galactosamine transport via PEPPyr  periplasm | D Galactosamine [periplasm] + Phosphoenolpyruvate [cytosol] => D Galactosamine 6 phosphate [cytosol] + Pyruvate [cytosol] | several | - | agaF and agaB and agaC and agaD | -
Raffinose hydrolase | H2O + Raffinose => D-Fructose + Melibiose | periplasm | 3.2.1.26 | G2583_2896 | -

Genes: agaF, agaB, agaC, agaD, G2583_2896

Subsystem: Alternate Carbon source